EC 2.4.2.6: nucleoside deoxyribosyltransferase (BRENDA) (part 5 of 5)
Reaction: 2-deoxy-D-ribosyl-base1 + base2 = 2-deoxy-D-ribosyl-base2 + base1

Protein in Trypanosoma brucei brucei 927/4 GUTat10.1: Tb05.30H13.400;Tb927.5.1360 (Q57VC7) [Del Arco 2019a, Perez 2018]
Natural substrates and products in Trypanosoma brucei brucei 927/4 GUTat10.1: 2-deoxy-D-ribosyl-base1 + base2 -> 2-deoxy-D-ribosyl-base2 + base1 [Del Arco 2019a, Perez 2018]
Substrates and products in Trypanosoma brucei brucei 927/4 GUTat10.1: 2'-deoxyguanosine + 2,6-diaminopurine -> 2,6-diaminopurine-2'deoxyriboside + guanine [Del Arco 2019a]; 2'-deoxyguanosine + 2-chloroadenine -> 2-chloro-2'-deoxyadenosine + guanine [Del Arco 2019a]; 2'-deoxyinosine + adenine -> 2'-deoxyadenosine + hypoxanthine [Del Arco 2019a, Perez 2018]; no activity with xanthine, 7-deazaxanthine, and 7-deazahypoxanthine, substrate specificity, overview. No significant preference exists between 6-aminopurines and 6-oxopurines as base acceptors. Binding structures of inosine within the active site of wild-type TbPDT and TbPDTY5F [Del Arco 2019a]; 2',3'-dideoxyadenosine + 2,6-diaminopurine -> 2,6-diaminopurine-2',3'-dideoxyriboside + adenine [Perez 2018]; 2',3'-dideoxyadenosine + 2-fluoroadenine -> 2-fluoro-2',3'-dideoxyadenosine + adenine [Perez 2018]; no activity with theophylline, and with 2',3'-dideoxyadenosine/2-chloroadenine, or 2',3'-dideoxyinosine/2-fluoroadenine, or 9-beta-D-arabinofuranosyl adenine/6-mercaptopurine [Perez 2018]

Protein in Crithidia luciliae: studied in [Steenkamp 1991]
Substrates and products in Crithidia luciliae: deoxyadenosine + hypoxanthine -> adenine + deoxyinosine + 7-(beta-D-2'-deoxyribufuranosyl)hypoxanthine [Steenkamp 1991]; deoxyinosine + guanine -> hypoxanthine + deoxyguanosine [Steenkamp 1991]
Subunits in Crithidia luciliae: x * 17000, SDS-PAGE [Steenkamp 1991]
Molecular weight in Crithidia luciliae: 17000 Da (x * 17000, SDS-PAGE) [Steenkamp 1991]
pH optimum in Crithidia luciliae: 7.7 (reaction with deoxyinosine and guanine) [Steenkamp 1991]

Protein in Lactobacillus sp. CECT 4219 / Psychrobacter immobilis CECT 4492 / Weizmannia coagulans CECT 12: studied in [Fernandez-Lucas 2007]
Natural substrates and products in Lactobacillus sp. CECT 4219 / Psychrobacter immobilis CECT 4492 / Weizmannia coagulans CECT 12: 2'-deoxy-D-ribosyl-uracil + adenine <=> 2'-deoxy-D-ribosyl-adenine + uracil [Fernandez-Lucas 2007]
Substrates and products in Lactobacillus sp. CECT 4219 / Psychrobacter immobilis CECT 4492 / Weizmannia coagulans CECT 12: 2'-deoxyadenosine + 5-chlorouracil <=> 2'-deoxy-D-ribosyl-5-chlorouracil + adenine [Fernandez-Lucas 2007]; 2'-deoxyadenosine + 5-fluorouracil <=> 2'-deoxy-5-fluorouridine + adenine [Fernandez-Lucas 2007]; the enzyme is selective for 6-aminopurine compared to 6-oxopurines and for 2'-deoxyuridine compared to thymidine [Fernandez-Lucas 2007]; thymidine + adenine <=> 2'-deoxy-D-ribosyl-adenine + thymine [Fernandez-Lucas 2007]

Protein in Limosilactobacillus fermentum PAK9: ntd (Q6YNI5) [Kaminski 2008a]
Substrates and products in Limosilactobacillus fermentum PAK9: 2',3'-dideoxycytidine + adenine -> 2',3'-dideoxyadenosine + cytosine [Kaminski 2008a]; 2',3'-dideoxycytidine + hypoxanthine -> 2',3'-dideoxyinosine + cytosine [Kaminski 2008a]; 2',3'-dideoxyguanosine + thymine -> 2',3'-dideoxythymidine + guanine [Kaminski 2008a]; 2',3'-dideoxyinosine + adenine -> 2',3'-dideoxyadenosine + hypoxanthine [Kaminski 2008a]; 2',3'-dideoxythymidine + adenine -> 2',3'-dideoxyadenosine + thymine [Kaminski 2008a]

Protein in Leishmania mexicana 2001 / Leishmania mexicana GT / Leishmania mexicana MHOM / Leishmania mexicana U1103: LMXM_23_1580 (E9AWJ0) [Crespo 2017]
Natural substrates and products in Leishmania mexicana 2001 / Leishmania mexicana GT / Leishmania mexicana MHOM / Leishmania mexicana U1103: 2-deoxy-D-ribosyl-base1 + base2 -> 2-deoxy-D-ribosyl-base2 + base1 [Crespo 2017]
Substrates and products in Leishmania mexicana 2001 / Leishmania mexicana GT / Leishmania mexicana MHOM / Leishmania mexicana U1103: 2',3'-dideoxyadenosine + guanine -> 2',3'-dideoxyguanosine + adenine [Crespo 2017]; 2',3'-dideoxyadenosine + hypoxanthine -> 2',3'-dideoxyinosine + adenine (high activity) [Crespo 2017]; 2',3'-dideoxyinosine + adenine -> 2',3'-dideoxyadenosine + hypoxanthine [Crespo 2017]; 2'-deoxyinosine + adenine -> 2'-deoxyadenosine + hypoxanthine [Crespo 2017]

Protein in Chroococcidiopsis thermalis PCC 7203: Chro_1188 (K9TVX3) [Del Arco 2018]
Natural substrates and products in Chroococcidiopsis thermalis PCC 7203: CtNDT recognizes purine bases and their corresponding 2'-deoxynucleosides but is also proficient using cytosine and 2'-deoxycytidine as substrates [Del Arco 2018]
Substrates and products in Chroococcidiopsis thermalis PCC 7203: 2',3'-dideoxyadenosine + cytosine -> 2',3'-dideoxycytidine + adenine [Del Arco 2018]; 2',3'-dideoxyinosine + adenine -> 2',3'-dideoxyadenosine + hypoxanthine [Del Arco 2018]; 2'-deoxyinosine + adenine -> 2'-deoxyadenosine + hypoxanthine [Del Arco 2018]; CtNDT recognizes purine bases and their corresponding 2'-deoxynucleosides but is also proficient using cytosine and 2'-deoxycytidine as substrates, substrate specificity, overview. Cytidine does not react with 2',3'-dideoxyinosine, 2'-fluoro-2'-deoxyinosine, 9-beta-D-arabinofuranosyl guanine, and 9-beta-D-arabinofuranosyl hypoxanthine [Del Arco 2018]

Protein in Limosilactobacillus reuteri ATCC 55730 / Limosilactobacillus reuteri SD2112: F8DQT0 [Rinaldi 2020]
Natural substrates and products in Limosilactobacillus reuteri ATCC 55730 / Limosilactobacillus reuteri SD2112: 2-deoxy-D-ribosyl-base1 + base2 -> 2-deoxy-D-ribosyl-base2 + base1 [Rinaldi 2020]
Substrates and products in Limosilactobacillus reuteri ATCC 55730 / Limosilactobacillus reuteri SD2112: 2'-deoxyuridine + adenine -> uracil + 2'-deoxyadenosine (immobilized recombinant enzyme, high activity) [Rinaldi 2020]; 5-fluorouracil + 2'-deoxyadenosine -> 5-fluoro-2'-deoxyuridine + adenine (immobilized recombinant enzyme) [Rinaldi 2020]; 5-fluorouracil + 2'-deoxyuridine -> 5-fluoro-2'-deoxyuridine + uracil (immobilized recombinant enzyme) [Rinaldi 2020]; arabinosyluracil is a poor substrate for the immobilized recombinant enzyme [Rinaldi 2020]

Protein in Lentilactobacillus hilgardii ZJS01: A0A286R847 [Zhang 2018]
Natural substrates and products in Lentilactobacillus hilgardii ZJS01: 2-deoxy-D-ribosyl-base1 + base2 -> 2-deoxy-D-ribosyl-base2 + base1 [Zhang 2018]
Substrates and products in Lentilactobacillus hilgardii ZJS01: 2'-deoxyuridine + 2,6-diaminopurine -> 2,6-diaminopurine-2'-deoxyriboside + uracil [Zhang 2018]; 2'-deoxyuridine + 5-azacytosine -> 5-aza-2'-deoxycytidine + uracil [Zhang 2018]; 2'-deoxyuridine + 5-fluorocytosine -> 5-fluoro-2'-deoxycytidine + uracil [Zhang 2018]; NDT can directly transfer 2'-deoxyribosyl moiety from a 2'-deoxynucleoside donor to a nucleobase acceptor. LhNDT does not only catalyze the transfer between purines but also the transfer between pyrimidines [Zhang 2018]

Protein in Ligilactobacillus animalis ATCC 35046: studied in [Mendez 2018]
Natural substrates and products in Ligilactobacillus animalis ATCC 35046: 2-deoxy-D-ribosyl-base1 + base2 -> 2-deoxy-D-ribosyl-base2 + base1 [Mendez 2018]
Substrates and products in Ligilactobacillus animalis ATCC 35046: 2'-deoxythymidine + 5-fluorouracil -> 5-fluoro-2'-deoxyuridine + thymine [Mendez 2018]; the recombinant enzyme exhibits hydrolytic activity for both purine and pyrimidine nucleosides [Mendez 2018]

Protein in Lactobacillus delbrueckii subsp. bulgaricus DSM 20081: ndt1 (Q1GC13) [Cruz 2022]
Substrates and products in Lactobacillus delbrueckii subsp. bulgaricus DSM 20081: 2'-deoxyuridine + adenine -> 2'-deoxyadenosine + uracil [Cruz 2022]; 6-methoxyguanosine + arabinosyluracil -> nelarabine + ? [Cruz 2022]

Protein in Limosilactobacillus fermentum CGMCC 1.2133: studied in [Lin 2011]
Substrates and products in Limosilactobacillus fermentum CGMCC 1.2133: thymidine + adenine -> 2'-deoxyadenosine + thymine [Lin 2011]

References:
[Steenkamp 1991] Steenkamp, D.J. The purine-2-deoxyribonucleosidase from Crithidia luciliae. Purification and trans-N-deoxyribosylase activity (1991), Eur. J. Biochem., 197, 431-439.
[Fernandez-Lucas 2007] Fernandez-Lucas, J.; Condezo, L.A.; Martinez-Lagos, F.; Sinisterra, J.V. Synthesis of 2-deoxyibosylnucleosides using new 2-deoxyribosyltransferase microorganism producers (2007), Enzyme Microb. Technol., 40, 1147-1155.
[Kaminski 2008a] Kaminski, P.A.; Dacher, P.; Dugue, L.; Pochet, S. In vivo reshaping the catalytic site of nucleoside 2-deoxyribosyltransferase for dideoxy- and didehydronucleosides via a single amino acid substitution (2008), J. Biol. Chem., 283, 20053-20059.
[Lin 2011] Lin, Y.; Zhang, W.; Zhu, F.; Su, J.; Fang, D.; Yang, Y.; Zhang, G.; Xie, L.; Zhang, R.; Wang, H. Subcellular localization of N-deoxyribosyltransferase in Lactobacillus fermentum: cell surface association of an intracellular nucleotide metabolic enzyme (2011), FEMS Microbiol. Lett., 323, 132-141.
[Crespo 2017] Crespo, N.; Sanchez-Murcia, P.A.; Gago, F.; Cejudo-Sanches, J.; Galmes, M.A.; Fernandez-Lucas, J.; Mancheno, J.M. 2'-Deoxyribosyltransferase from Leishmania mexicana, an efficient biocatalyst for one-pot, one-step synthesis of nucleosides from poorly soluble purine bases (2017), Appl. Microbiol. Biotechnol., 101, 7187-7200 .
[Del Arco 2018] Del Arco, J.; Sanchez-Murcia, P.A.; Mancheno, J.M.; Gago, F.; Fernandez-Lucas, J. Characterization of an atypical, thermostable, organic solvent- and acid-tolerant 2'-deoxyribosyltransferase from Chroococcidiopsis thermalis (2018), Appl. Microbiol. Biotechnol., 102, 6947-6957 .
[Rinaldi 2020] Rinaldi, F.; Fernandez-Lucas, J.; de la Fuente, D.; Zheng, C.; Bavaro, T.; Peters, B.; Massolini, G.; Annunziata, F.; Conti, P.; de la Mata, I.; Terreni, M.; Calleri, E. Immobilized enzyme reactors based on nucleoside phosphorylases and 2'-deoxyribosyltransferase for the in-flow synthesis of pharmaceutically relevant nucleoside analogues (2020), Biores. Technol., 307, 123258 .
[Del Arco 2019a] Del Arco, J.; Mills, A.; Gago, F.; Fernandez-Lucas, J. Structure-guided tuning of a selectivity switch towards ribonucleosides in Trypanosoma brucei purine nucleoside 2-deoxyribosyltransferase (2019), ChemBioChem, 20, 2996-3000 .
[Perez 2018] Perez, E.; Sanchez-Murcia, P.; Jordaan, J.; Blanco, M.; Mancheno, J.; Gago, F.; Fernandez-Lucas, J. Enzymatic synthesis of therapeutic nucleosides using a highly versatile purine nucleoside 2'-deoxyribosyltransferase from Trypanosoma brucei (2018), ChemCatChem, 10, 4406-4416 .
[Zhang 2018] Zhang, J.; Zhou, Y.; Liu, K.; Chu, J.; Zhang, Y.; He, B. Ca2+-induced stabilization of the nucleoside 2'-deoxyribosyltransferase from Lactobacillus hilgardii ZJS01 Characteristics and application in nucleosides synthesis (2018), Int. J. Biol. Macromol., 106, 963-968 .
[Mendez 2018] Mendez, M.B.; Rivero, C.W.; Lopez-Gallego, F.; Guisan, J.M.; Trelles, J.A. Development of a high efficient biocatalyst by oriented covalent immobilization of a novel recombinant 2-N-deoxyribosyltransferase from Lactobacillus animalis (2018), J. Biotechnol., 270, 39-43 .
[Cruz 2022] Cruz, G.; Acosta, J.; Mancheno, J.M.; Del Arco, J.; Fernandez-Lucas, J. Rational design of a thermostable 2-deoxyribosyltransferase for nelarabine production by prediction of disulfide bond engineering sites (2022), Int. J. Mol. Sci., 23, 11806.